A mathematical model (Homo sapiens)

218. v227 Grb2 +  (ErbB1:ErbB3)#P:GAP:(Shc#P)  -> (ErbB1:ErbB3)#P:GAP:(Shc#P):Grb2  k16 kd24: Grb2 + (ErbB1:ErbB3)_P:GAP:(Shc_P) [endosomal membrane] <=> (ErbB1:ErbB3)_P:GAP:(Shc_P):Grb2 [endosomal membrane]
   rate = k16 * c22 * c184 - kd24 * c193
219. v228 Grb2 +  (ErbB1:ErbB4)#P:GAP:(Shc#P)  -> (ErbB1:ErbB4)#P:GAP:(Shc#P):Grb2  k16 kd24: Grb2 + (ErbB1:ErbB4)_P:GAP:(Shc_P) [endosomal membrane] <=> (ErbB1:ErbB4)_P:GAP:(Shc_P):Grb2 [endosomal membrane]
   rate = k16 * c22 * c185 - kd24 * c194
220. v229 Grb2 +  2(ErbB2)#P:GAP:(Shc#P)  -> 2(ErbB2)#P:GAP:(Shc#P):Grb2  k16 kd24: Grb2 + 2(ErbB2)_P:GAP:(Shc_P) [plasma membrane] <=> 2(ErbB2)_P:GAP:(Shc_P):Grb2 [plasma membrane]
   rate = k16 * c22 * c297 - kd24 * c300
221. v230 Grb2 +  2(ErbB2)#P:GAP:(Shc#P)  -> 2(ErbB2)#P:GAP:(Shc#P):Grb2  k16 kd24: Grb2 + 2(ErbB2)_P:GAP:(Shc_P) [endosomal membrane] <=> 2(ErbB2)_P:GAP:(Shc_P):Grb2 [endosomal membrane]
   rate = k16 * c22 * c299 - kd24 * c302
222. v231 2(ErbB2)#P:GAP +  Grb2  -> 2(ErbB2)#P:GAP:Grb2  k16 kd63: 2(ErbB2)_P:GAP [plasma membrane] + Grb2 <=> 2(ErbB2)_P:GAP:Grb2 [plasma membrane]
   rate = k16 * c291 * c22 - kd63 * c312
223. v232 2(ErbB2)#P:GAP +  Grb2  -> 2(ErbB2)#P:GAP:Grb2  k16 kd63: 2(ErbB2)_P:GAP [endosomal membrane] + Grb2 <=> 2(ErbB2)_P:GAP:Grb2 [endosomal membrane]
   rate = k16 * c293 * c22 - kd63 * c314
224. v233 Grb2 +  (ErbB3:ErbB2)#P:GAP:(Shc#P)  -> (ErbB3:ErbB2)#P:GAP:(Shc#P):Grb2  k16 kd24: Grb2 + (ErbB3:ErbB2)_P:GAP:(Shc_P) [plasma membrane] <=> (ErbB3:ErbB2)_P:GAP:(Shc_P):Grb2 [plasma membrane]
   rate = k16 * c22 * c351 - kd24 * c357
225. v234 Grb2 +  (ErbB3:ErbB2)#P:GAP:(Shc#P)  -> (ErbB3:ErbB2)#P:GAP:(Shc#P):Grb2  k16 kd24: Grb2 + (ErbB3:ErbB2)_P:GAP:(Shc_P) [endosomal membrane] <=> (ErbB3:ErbB2)_P:GAP:(Shc_P):Grb2 [endosomal membrane]
   rate = k16 * c22 * c353 - kd24 * c359
226. v235 Grb2 +  (ErbB4:ErbB2)#P:GAP:(Shc#P)  -> (ErbB4:ErbB2)#P:GAP:(Shc#P):Grb2  k16 kd24: Grb2 + (ErbB4:ErbB2)_P:GAP:(Shc_P) [plasma membrane] <=> (ErbB4:ErbB2)_P:GAP:(Shc_P):Grb2 [plasma membrane]
   rate = k16 * c22 * c354 - kd24 * c360
227. v236 Grb2 +  (ErbB4:ErbB2)#P:GAP:(Shc#P)  -> (ErbB4:ErbB2)#P:GAP:(Shc#P):Grb2  k16 kd24: Grb2 + (ErbB4:ErbB2)_P:GAP:(Shc_P) [endosomal membrane] <=> (ErbB4:ErbB2)_P:GAP:(Shc_P):Grb2 [endosomal membrane]
   rate = k16 * c22 * c356 - kd24 * c362
228. v237 (ErbB3:ErbB2)#P:GAP +  Grb2  -> (ErbB3:ErbB2)#P:GAP:Grb2  k16 kd63: (ErbB3:ErbB2)_P:GAP [plasma membrane] + Grb2 <=> (ErbB3:ErbB2)_P:GAP:Grb2 [plasma membrane]
   rate = k16 * c341 * c22 - kd63 * c381
229. v238 (ErbB3:ErbB2)#P:GAP +  Grb2  -> (ErbB3:ErbB2)#P:GAP:Grb2  k16 kd24: (ErbB3:ErbB2)_P:GAP [endosomal membrane] + Grb2 <=> (ErbB3:ErbB2)_P:GAP:Grb2 [endosomal membrane]
   rate = k16 * c343 * c22 - kd24 * c383
230. v239 (ErbB4:ErbB2)#P:GAP +  Grb2  -> (ErbB4:ErbB2)#P:GAP:Grb2  k16 kd24: (ErbB4:ErbB2)_P:GAP [plasma membrane] + Grb2 <=> (ErbB4:ErbB2)_P:GAP:Grb2 [plasma membrane]
   rate = k16 * c344 * c22 - kd24 * c384
231. v240 (ErbB4:ErbB2)#P:GAP +  Grb2  -> (ErbB4:ErbB2)#P:GAP:Grb2  k16 kd63: (ErbB4:ErbB2)_P:GAP [endosomal membrane] + Grb2 <=> (ErbB4:ErbB2)_P:GAP:Grb2 [endosomal membrane]
   rate = k16 * c346 * c22 - kd63 * c386
232. v241 Sos +  (ErbB3:ErbB2)#P:GAP:Grb2  -> (ErbB3:ErbB2)#P:GAP:Grb2:Sos  k17 kd17: Sos + (ErbB3:ErbB2)_P:GAP:Grb2 [plasma membrane] <=> (ErbB3:ErbB2)_P:GAP:Grb2:Sos [plasma membrane]
   rate = k17 * c24 * c381 - kd17 * c387
233. v242 Sos +  (ErbB3:ErbB2)#P:GAP:Grb2  -> (ErbB3:ErbB2)#P:GAP:Grb2:Sos  k17 kd17: Sos + (ErbB3:ErbB2)_P:GAP:Grb2 [endosomal membrane] <=> (ErbB3:ErbB2)_P:GAP:Grb2:Sos [endosomal membrane]
   rate = k17 * c24 * c383 - kd17 * c389
234. v243 Sos +  (ErbB4:ErbB2)#P:GAP:Grb2  -> (ErbB4:ErbB2)#P:GAP:Grb2:Sos  k17 kd17: Sos + (ErbB4:ErbB2)_P:GAP:Grb2 [plasma membrane] <=> (ErbB4:ErbB2)_P:GAP:Grb2:Sos [plasma membrane]
   rate = k17 * c24 * c384 - kd17 * c390
235. v244 Sos +  (ErbB4:ErbB2)#P:GAP:Grb2  -> (ErbB4:ErbB2)#P:GAP:Grb2:Sos  k17 kd17: Sos + (ErbB4:ErbB2)_P:GAP:Grb2 [endosomal membrane] <=> (ErbB4:ErbB2)_P:GAP:Grb2:Sos [endosomal membrane]
   rate = k17 * c24 * c386 - kd17 * c392
236. v245 Sos +  2(ErbB2)#P:GAP:Grb2  -> 2(ErbB2)#P:GAP:Grb2:Sos  k17 kd17: Sos + 2(ErbB2)_P:GAP:Grb2 [plasma membrane] <=> 2(ErbB2)_P:GAP:Grb2:Sos [plasma membrane]
   rate = k17 * c24 * c312 - kd17 * c315
237. v246 Sos +  2(ErbB2)#P:GAP:Grb2  -> 2(ErbB2)#P:GAP:Grb2:Sos  k17 kd17: Sos + 2(ErbB2)_P:GAP:Grb2 [endosomal membrane] <=> 2(ErbB2)_P:GAP:Grb2:Sos [endosomal membrane]
   rate = k17 * c24 * c314 - kd17 * c317
238. v247 Sos +  2(EGF:ErbB1)#P:GAP:Grb2  -> 2(EGF:ErbB1)#P:GAP:Grb2:Sos  k17 kd17: Sos + 2(EGF:ErbB1)_P:GAP:Grb2 [endosomal membrane] <=> 2(EGF:ErbB1)_P:GAP:Grb2:Sos [endosomal membrane]
   rate = k17 * c24 * c18 - kd17 * c19
239. v248 Sos +  2(EGF:ErbB1)#P:GAP:Grb2  -> 2(EGF:ErbB1)#P:GAP:Grb2:Sos  k17 kd17: Sos + 2(EGF:ErbB1)_P:GAP:Grb2 [plasma membrane] <=> 2(EGF:ErbB1)_P:GAP:Grb2:Sos [plasma membrane]
   rate = k17 * c24 * c23 - kd17 * c25
240. v249 Sos +  (ErbB1:ErbB2)#P:GAP:Grb2  -> (ErbB1:ErbB2)#P:GAP:Grb2:Sos  k17 kd17: Sos + (ErbB1:ErbB2)_P:GAP:Grb2 [plasma membrane] <=> (ErbB1:ErbB2)_P:GAP:Grb2:Sos [plasma membrane]
   rate = k17 * c24 * c225 - kd17 * c234
241. v250 Sos +  (ErbB1:ErbB3)#P:GAP:Grb2  -> (ErbB1:ErbB3)#P:GAP:Grb2:Sos  k17 kd17: Sos + (ErbB1:ErbB3)_P:GAP:Grb2 [plasma membrane] <=> (ErbB1:ErbB3)_P:GAP:Grb2:Sos [plasma membrane]
   rate = k17 * c24 * c226 - kd17 * c235
242. v251 Sos +  (ErbB1:ErbB4)#P:GAP:Grb2  -> (ErbB1:ErbB4)#P:GAP:Grb2:Sos  k17 kd17: Sos + (ErbB1:ErbB4)_P:GAP:Grb2 [plasma membrane] <=> (ErbB1:ErbB4)_P:GAP:Grb2:Sos [plasma membrane]
   rate = k17 * c24 * c227 - kd17 * c236
243. v252 Sos +  (ErbB1:ErbB2)#P:GAP:Grb2  -> (ErbB1:ErbB2)#P:GAP:Grb2:Sos  k17 kd17: Sos + (ErbB1:ErbB2)_P:GAP:Grb2 [endosomal membrane] <=> (ErbB1:ErbB2)_P:GAP:Grb2:Sos [endosomal membrane]
   rate = k17 * c24 * c228 - kd17 * c237
244. v253 Sos +  (ErbB1:ErbB3)#P:GAP:Grb2  -> (ErbB1:ErbB3)#P:GAP:Grb2:Sos  k17 kd17: Sos + (ErbB1:ErbB3)_P:GAP:Grb2 [endosomal membrane] <=> (ErbB1:ErbB3)_P:GAP:Grb2:Sos [endosomal membrane]
   rate = k17 * c24 * c229 - kd17 * c238
245. v254 Sos +  (ErbB1:ErbB4)#P:GAP:Grb2  -> (ErbB1:ErbB4)#P:GAP:Grb2:Sos  k17 kd17: Sos + (ErbB1:ErbB4)_P:GAP:Grb2 [endosomal membrane] <=> (ErbB1:ErbB4)_P:GAP:Grb2:Sos [endosomal membrane]
   rate = k17 * c24 * c230 - kd17 * c239
246. v255 Ras:GDP +  2(EGF:ErbB1)#P:GAP:Grb2:Sos  -> 2(EGF:ErbB1)#P:GAP:Grb2:Sos:(Ras:GDP)  k18 kd18: Ras:GDP + 2(EGF:ErbB1)_P:GAP:Grb2:Sos [plasma membrane] <=> 2(EGF:ErbB1)_P:GAP:Grb2:Sos:(Ras:GDP) [plasma membrane]
   rate = k18 * c26 * c25 - kd18 * c27
247. v256 Ras:GDP +  2(EGF:ErbB1)#P:GAP:(Shc#P):Grb2:Sos  -> 2(EGF:ErbB1)#P:GAP:(Shc#P):Grb2:Sos:(Ras:GDP)  k18 kd18: Ras:GDP + 2(EGF:ErbB1)_P:GAP:(Shc_P):Grb2:Sos [plasma membrane] <=> 2(EGF:ErbB1)_P:GAP:(Shc_P):Grb2:Sos:(Ras:GDP) [plasma membrane]
   rate = k18 * c26 * c35 - kd18 * c36
248. v257 Ras:GDP +  2(EGF:ErbB1)#P:GAP:Grb2:Sos  -> 2(EGF:ErbB1)#P:GAP:Grb2:Sos:(Ras:GDP)  k18 kd18: Ras:GDP + 2(EGF:ErbB1)_P:GAP:Grb2:Sos [endosomal membrane] <=> 2(EGF:ErbB1)_P:GAP:Grb2:Sos:(Ras:GDP) [endosomal membrane]
   rate = k18 * c26 * c19 - kd18 * c20
249. v258 Ras:GDP +  2(EGF:ErbB1)#P:GAP:(Shc#P):Grb2:Sos  -> 2(EGF:ErbB1)#P:GAP:(Shc#P):Grb2:Sos:(Ras:GDP)  k18 kd18: Ras:GDP + 2(EGF:ErbB1)_P:GAP:(Shc_P):Grb2:Sos [endosomal membrane] <=> 2(EGF:ErbB1)_P:GAP:(Shc_P):Grb2:Sos:(Ras:GDP) [endosomal membrane]
   rate = k18 * c26 * c66 - kd18 * c67
250. v259 Ras:GDP +  (ErbB1:ErbB2)#P:GAP:(Shc#P):Grb2:Sos  -> (ErbB1:ErbB2)#P:GAP:(Shc#P):Grb2:Sos:(Ras:GDP)  k18 kd18: Ras:GDP + (ErbB1:ErbB2)_P:GAP:(Shc_P):Grb2:Sos [plasma membrane] <=> (ErbB1:ErbB2)_P:GAP:(Shc_P):Grb2:Sos:(Ras:GDP) [plasma membrane]
   rate = k18 * c26 * c198 - kd18 * c207
251. v260 Ras:GDP +  (ErbB1:ErbB3)#P:GAP:(Shc#P):Grb2:Sos  -> (ErbB1:ErbB3)#P:GAP:(Shc#P):Grb2:Sos:(Ras:GDP)  k18 kd18: Ras:GDP + (ErbB1:ErbB3)_P:GAP:(Shc_P):Grb2:Sos [plasma membrane] <=> (ErbB1:ErbB3)_P:GAP:(Shc_P):Grb2:Sos:(Ras:GDP) [plasma membrane]
   rate = k18 * c26 * c199 - kd18 * c208
252. v261 Ras:GDP +  (ErbB1:ErbB4)#P:GAP:(Shc#P):Grb2:Sos  -> (ErbB1:ErbB4)#P:GAP:(Shc#P):Grb2:Sos:(Ras:GDP)  k18 kd18: Ras:GDP + (ErbB1:ErbB4)_P:GAP:(Shc_P):Grb2:Sos [plasma membrane] <=> (ErbB1:ErbB4)_P:GAP:(Shc_P):Grb2:Sos:(Ras:GDP) [plasma membrane]
   rate = k18 * c26 * c200 - kd18 * c209
253. v262 Ras:GDP +  (ErbB1:ErbB2)#P:GAP:(Shc#P):Grb2:Sos  -> (ErbB1:ErbB2)#P:GAP:(Shc#P):Grb2:Sos:(Ras:GDP)  k18 kd18: Ras:GDP + (ErbB1:ErbB2)_P:GAP:(Shc_P):Grb2:Sos [endosomal membrane] <=> (ErbB1:ErbB2)_P:GAP:(Shc_P):Grb2:Sos:(Ras:GDP) [endosomal membrane]
   rate = k18 * c26 * c201 - kd18 * c210
254. v263 Ras:GDP +  (ErbB1:ErbB3)#P:GAP:(Shc#P):Grb2:Sos  -> (ErbB1:ErbB3)#P:GAP:(Shc#P):Grb2:Sos:(Ras:GDP)  k18 kd18: Ras:GDP + (ErbB1:ErbB3)_P:GAP:(Shc_P):Grb2:Sos [endosomal membrane] <=> (ErbB1:ErbB3)_P:GAP:(Shc_P):Grb2:Sos:(Ras:GDP) [endosomal membrane]
   rate = k18 * c26 * c202 - kd18 * c211
255. v264 Ras:GDP +  (ErbB1:ErbB4)#P:GAP:(Shc#P):Grb2:Sos  -> (ErbB1:ErbB4)#P:GAP:(Shc#P):Grb2:Sos:(Ras:GDP)  k18 kd18: Ras:GDP + (ErbB1:ErbB4)_P:GAP:(Shc_P):Grb2:Sos [endosomal membrane] <=> (ErbB1:ErbB4)_P:GAP:(Shc_P):Grb2:Sos:(Ras:GDP) [endosomal membrane]
   rate = k18 * c26 * c203 - kd18 * c212
256. v265 Ras:GDP +  (ErbB1:ErbB2)#P:GAP:Grb2:Sos  -> (ErbB1:ErbB2)#P:GAP:Grb2:Sos:(Ras:GDP)  k18 kd18: Ras:GDP + (ErbB1:ErbB2)_P:GAP:Grb2:Sos [plasma membrane] <=> (ErbB1:ErbB2)_P:GAP:Grb2:Sos:(Ras:GDP) [plasma membrane]
   rate = k18 * c26 * c234 - kd18 * c243
257. v266 Ras:GDP +  (ErbB1:ErbB3)#P:GAP:Grb2:Sos  -> (ErbB1:ErbB3)#P:GAP:Grb2:Sos:(Ras:GDP)  k18 kd18: Ras:GDP + (ErbB1:ErbB3)_P:GAP:Grb2:Sos [plasma membrane] <=> (ErbB1:ErbB3)_P:GAP:Grb2:Sos:(Ras:GDP) [plasma membrane]
   rate = k18 * c26 * c235 - kd18 * c244
258. v267 Ras:GDP +  (ErbB1:ErbB4)#P:GAP:Grb2:Sos  -> (ErbB1:ErbB4)#P:GAP:Grb2:Sos:(Ras:GDP)  k18 kd18: Ras:GDP + (ErbB1:ErbB4)_P:GAP:Grb2:Sos [plasma membrane] <=> (ErbB1:ErbB4)_P:GAP:Grb2:Sos:(Ras:GDP) [plasma membrane]
   rate = k18 * c26 * c236 - kd18 * c245
259. v268 Ras:GDP +  (ErbB1:ErbB2)#P:GAP:Grb2:Sos  -> (ErbB1:ErbB2)#P:GAP:Grb2:Sos:(Ras:GDP)  k18 kd18: Ras:GDP + (ErbB1:ErbB2)_P:GAP:Grb2:Sos [endosomal membrane] <=> (ErbB1:ErbB2)_P:GAP:Grb2:Sos:(Ras:GDP) [endosomal membrane]
   rate = k18 * c26 * c237 - kd18 * c246
260. v269 Ras:GDP +  (ErbB1:ErbB3)#P:GAP:Grb2:Sos  -> (ErbB1:ErbB3)#P:GAP:Grb2:Sos:(Ras:GDP)  k18 kd18: Ras:GDP + (ErbB1:ErbB3)_P:GAP:Grb2:Sos [endosomal membrane] <=> (ErbB1:ErbB3)_P:GAP:Grb2:Sos:(Ras:GDP) [endosomal membrane]
   rate = k18 * c26 * c238 - kd18 * c247
261. v270 Ras:GDP +  (ErbB1:ErbB4)#P:GAP:Grb2:Sos  -> (ErbB1:ErbB4)#P:GAP:Grb2:Sos:(Ras:GDP)  k18 kd18: Ras:GDP + (ErbB1:ErbB4)_P:GAP:Grb2:Sos [endosomal membrane] <=> (ErbB1:ErbB4)_P:GAP:Grb2:Sos:(Ras:GDP) [endosomal membrane]
   rate = k18 * c26 * c239 - kd18 * c248
262. v271 Ras:GDP +  2(ErbB2)#P:GAP:(Shc#P):Grb2:Sos  -> 2(ErbB2)#P:GAP:(Shc#P):Grb2:Sos:(Ras:GDP)  k18 kd18: Ras:GDP + 2(ErbB2)_P:GAP:(Shc_P):Grb2:Sos [plasma membrane] <=> 2(ErbB2)_P:GAP:(Shc_P):Grb2:Sos:(Ras:GDP) [plasma membrane]
   rate = k18 * c26 * c303 - kd18 * c306
263. v272 Ras:GDP +  2(ErbB2)#P:GAP:(Shc#P):Grb2:Sos  -> 2(ErbB2)#P:GAP:(Shc#P):Grb2:Sos:(Ras:GDP)  k18 kd18: Ras:GDP + 2(ErbB2)_P:GAP:(Shc_P):Grb2:Sos [endosomal membrane] <=> 2(ErbB2)_P:GAP:(Shc_P):Grb2:Sos:(Ras:GDP) [endosomal membrane]
   rate = k18 * c26 * c305 - kd18 * c308
264. v273 Ras:GDP +  2(ErbB2)#P:GAP:Grb2:Sos  -> 2(ErbB2)#P:GAP:Grb2:Sos:(Ras:GDP)  k18 kd18: Ras:GDP + 2(ErbB2)_P:GAP:Grb2:Sos [plasma membrane] <=> 2(ErbB2)_P:GAP:Grb2:Sos:(Ras:GDP) [plasma membrane]
   rate = k18 * c26 * c315 - kd18 * c318
265. v274 Ras:GDP +  2(ErbB2)#P:GAP:Grb2:Sos  -> 2(ErbB2)#P:GAP:Grb2:Sos:(Ras:GDP)  k18 kd18: Ras:GDP + 2(ErbB2)_P:GAP:Grb2:Sos [endosomal membrane] <=> 2(ErbB2)_P:GAP:Grb2:Sos:(Ras:GDP) [endosomal membrane]
   rate = k18 * c26 * c317 - kd18 * c320
266. v275 Ras:GDP +  (ErbB4:ErbB2)#P:GAP:(Shc#P):Grb2:Sos  -> (ErbB4:ErbB2)#P:GAP:(Shc#P):Grb2:Sos:(Ras:GDP)  k18 kd18: Ras:GDP + (ErbB4:ErbB2)_P:GAP:(Shc_P):Grb2:Sos [plasma membrane] <=> (ErbB4:ErbB2)_P:GAP:(Shc_P):Grb2:Sos:(Ras:GDP) [plasma membrane]
   rate = k18 * c26 * c366 - kd18 * c372
267. v276 Ras:GDP +  (ErbB4:ErbB2)#P:GAP:(Shc#P):Grb2:Sos  -> (ErbB4:ErbB2)#P:GAP:(Shc#P):Grb2:Sos:(Ras:GDP)  k18 kd18: Ras:GDP + (ErbB4:ErbB2)_P:GAP:(Shc_P):Grb2:Sos [endosomal membrane] <=> (ErbB4:ErbB2)_P:GAP:(Shc_P):Grb2:Sos:(Ras:GDP) [endosomal membrane]
   rate = k18 * c26 * c368 - kd18 * c374
268. v277 Ras:GDP +  (ErbB3:ErbB2)#P:GAP:(Shc#P):Grb2:Sos  -> (ErbB3:ErbB2)#P:GAP:(Shc#P):Grb2:Sos:(Ras:GDP)  k18 kd18: Ras:GDP + (ErbB3:ErbB2)_P:GAP:(Shc_P):Grb2:Sos [plasma membrane] <=> (ErbB3:ErbB2)_P:GAP:(Shc_P):Grb2:Sos:(Ras:GDP) [plasma membrane]
   rate = k18 * c26 * c363 - kd18 * c369
269. v278 Ras:GDP +  (ErbB3:ErbB2)#P:GAP:(Shc#P):Grb2:Sos  -> (ErbB3:ErbB2)#P:GAP:(Shc#P):Grb2:Sos:(Ras:GDP)  k18 kd18: Ras:GDP + (ErbB3:ErbB2)_P:GAP:(Shc_P):Grb2:Sos [endosomal membrane] <=> (ErbB3:ErbB2)_P:GAP:(Shc_P):Grb2:Sos:(Ras:GDP) [endosomal membrane]
   rate = k18 * c26 * c365 - kd18 * c371
270. v279 Ras:GDP +  (ErbB4:ErbB2)#P:GAP:Grb2:Sos  -> (ErbB4:ErbB2)#P:GAP:Grb2:Sos:(Ras:GDP)  k18 kd18: Ras:GDP + (ErbB4:ErbB2)_P:GAP:Grb2:Sos [plasma membrane] <=> (ErbB4:ErbB2)_P:GAP:Grb2:Sos:(Ras:GDP) [plasma membrane]
   rate = k18 * c26 * c390 - kd18 * c396
271. v280 Ras:GDP +  (ErbB4:ErbB2)#P:GAP:Grb2:Sos  -> (ErbB4:ErbB2)#P:GAP:Grb2:Sos:(Ras:GDP)  k18 kd18: Ras:GDP + (ErbB4:ErbB2)_P:GAP:Grb2:Sos [endosomal membrane] <=> (ErbB4:ErbB2)_P:GAP:Grb2:Sos:(Ras:GDP) [endosomal membrane]
   rate = k18 * c26 * c392 - kd18 * c398
272. v281 Ras:GDP +  (ErbB3:ErbB2)#P:GAP:Grb2:Sos  -> (ErbB3:ErbB2)#P:GAP:Grb2:Sos:(Ras:GDP)  k18 kd18: Ras:GDP + (ErbB3:ErbB2)_P:GAP:Grb2:Sos [plasma membrane] <=> (ErbB3:ErbB2)_P:GAP:Grb2:Sos:(Ras:GDP) [plasma membrane]
   rate = k18 * c26 * c387 - kd18 * c393
273. v282 Ras:GDP +  (ErbB3:ErbB2)#P:GAP:Grb2:Sos  -> (ErbB3:ErbB2)#P:GAP:Grb2:Sos:(Ras:GDP)  k18 kd18: Ras:GDP + (ErbB3:ErbB2)_P:GAP:Grb2:Sos [endosomal membrane] <=> (ErbB3:ErbB2)_P:GAP:Grb2:Sos:(Ras:GDP) [endosomal membrane]
   rate = k18 * c26 * c389 - kd18 * c395
274. v283 Ras:GTP +  (ErbB3:ErbB2)#P:GAP:Grb2:Sos  -> (ErbB3:ErbB2)#P:GAP:Grb2:Sos:(Ras:GDP)  k19 kd19: Ras:GTP + (ErbB3:ErbB2)_P:GAP:Grb2:Sos [plasma membrane] <=> (ErbB3:ErbB2)_P:GAP:Grb2:Sos:(Ras:GDP) [plasma membrane]
   rate = k19 * c28 * c387 - kd19 * c393
275. v284 (Ras:GTP)_i +  (ErbB3:ErbB2)#P:GAP:Grb2:Sos  -> (ErbB3:ErbB2)#P:GAP:Grb2:Sos:(Ras:GDP)  k19 kd19: (Ras:GTP)_i + (ErbB3:ErbB2)_P:GAP:Grb2:Sos [endosomal membrane] <=> (ErbB3:ErbB2)_P:GAP:Grb2:Sos:(Ras:GDP) [endosomal membrane]
   rate = k19 * c69 * c389 - kd19 * c395
276. v285 Ras:GTP +  (ErbB4:ErbB2)#P:GAP:Grb2:Sos  -> (ErbB4:ErbB2)#P:GAP:Grb2:Sos:(Ras:GDP)  k19 kd19: Ras:GTP + (ErbB4:ErbB2)_P:GAP:Grb2:Sos [plasma membrane] <=> (ErbB4:ErbB2)_P:GAP:Grb2:Sos:(Ras:GDP) [plasma membrane]
   rate = k19 * c28 * c390 - kd19 * c396
277. v286 (Ras:GTP)_i +  (ErbB4:ErbB2)#P:GAP:Grb2:Sos  -> (ErbB4:ErbB2)#P:GAP:Grb2:Sos:(Ras:GDP)  k19 kd19: (Ras:GTP)_i + (ErbB4:ErbB2)_P:GAP:Grb2:Sos [endosomal membrane] <=> (ErbB4:ErbB2)_P:GAP:Grb2:Sos:(Ras:GDP) [endosomal membrane]
   rate = k19 * c69 * c392 - kd19 * c398
278. v287 Ras:GTP +  2(ErbB2)#P:GAP:Grb2:Sos  -> 2(ErbB2)#P:GAP:Grb2:Sos:(Ras:GDP)  k19 kd19: Ras:GTP + 2(ErbB2)_P:GAP:Grb2:Sos [plasma membrane] <=> 2(ErbB2)_P:GAP:Grb2:Sos:(Ras:GDP) [plasma membrane]
   rate = k19 * c28 * c315 - kd19 * c318
279. v288 (Ras:GTP)_i +  2(ErbB2)#P:GAP:Grb2:Sos  -> 2(ErbB2)#P:GAP:Grb2:Sos:(Ras:GDP)  k19 kd19: (Ras:GTP)_i + 2(ErbB2)_P:GAP:Grb2:Sos [endosomal membrane] <=> 2(ErbB2)_P:GAP:Grb2:Sos:(Ras:GDP) [endosomal membrane]
   rate = k19 * c69 * c317 - kd19 * c320
280. v289 Ras:GTP +  2(ErbB2)#P:GAP:(Shc#P):Grb2:Sos  -> 2(ErbB2)#P:GAP:(Shc#P):Grb2:Sos:(Ras:GDP)  k19 kd19: Ras:GTP + 2(ErbB2)_P:GAP:(Shc_P):Grb2:Sos [plasma membrane] <=> 2(ErbB2)_P:GAP:(Shc_P):Grb2:Sos:(Ras:GDP) [plasma membrane]
   rate = k19 * c28 * c303 - kd19 * c306
281. v290 (Ras:GTP)_i +  2(ErbB2)#P:GAP:(Shc#P):Grb2:Sos  -> 2(ErbB2)#P:GAP:(Shc#P):Grb2:Sos:(Ras:GDP)  k19 kd19: (Ras:GTP)_i + 2(ErbB2)_P:GAP:(Shc_P):Grb2:Sos [endosomal membrane] <=> 2(ErbB2)_P:GAP:(Shc_P):Grb2:Sos:(Ras:GDP) [endosomal membrane]
   rate = k19 * c69 * c305 - kd19 * c308
282. v291 2(EGF:ErbB1)#P:GAP:(Shc#P):Grb2:Sos +  (Ras:GTP)_i  -> 2(EGF:ErbB1)#P:GAP:(Shc#P):Grb2:Sos:(Ras:GDP)  k19 kd19: 2(EGF:ErbB1)_P:GAP:(Shc_P):Grb2:Sos [endosomal membrane] + (Ras:GTP)_i <=> 2(EGF:ErbB1)_P:GAP:(Shc_P):Grb2:Sos:(Ras:GDP) [endosomal membrane]
   rate = k19 * c66 * c69 - kd19 * c67
283. v292 (Ras:GTP)_i +  2(EGF:ErbB1)#P:GAP:Grb2:Sos  -> 2(EGF:ErbB1)#P:GAP:Grb2:Sos:(Ras:GDP)  k19 kd19: (Ras:GTP)_i + 2(EGF:ErbB1)_P:GAP:Grb2:Sos [endosomal membrane] <=> 2(EGF:ErbB1)_P:GAP:Grb2:Sos:(Ras:GDP) [endosomal membrane]
   rate = k19 * c69 * c19 - kd19 * c20
284. v293 2(EGF:ErbB1)#P:GAP:(Shc#P):Grb2:Sos +  Ras:GTP  -> 2(EGF:ErbB1)#P:GAP:(Shc#P):Grb2:Sos:(Ras:GDP)  k19 kd19: 2(EGF:ErbB1)_P:GAP:(Shc_P):Grb2:Sos [plasma membrane] + Ras:GTP <=> 2(EGF:ErbB1)_P:GAP:(Shc_P):Grb2:Sos:(Ras:GDP) [plasma membrane]
   rate = k19 * c35 * c28 - kd19 * c36
285. v294 Ras:GTP +  2(EGF:ErbB1)#P:GAP:Grb2:Sos  -> 2(EGF:ErbB1)#P:GAP:Grb2:Sos:(Ras:GDP)  k19 kd19: Ras:GTP + 2(EGF:ErbB1)_P:GAP:Grb2:Sos [plasma membrane] <=> 2(EGF:ErbB1)_P:GAP:Grb2:Sos:(Ras:GDP) [plasma membrane]
   rate = k19 * c28 * c25 - kd19 * c27
286. v295 (ErbB1:ErbB2)#P:GAP:(Shc#P):Grb2:Sos +  Ras:GTP  -> (ErbB1:ErbB2)#P:GAP:(Shc#P):Grb2:Sos:(Ras:GDP)  k19 kd19: (ErbB1:ErbB2)_P:GAP:(Shc_P):Grb2:Sos [plasma membrane] + Ras:GTP <=> (ErbB1:ErbB2)_P:GAP:(Shc_P):Grb2:Sos:(Ras:GDP) [plasma membrane]
   rate = k19 * c198 * c28 - kd19 * c207
287. v296 (ErbB1:ErbB3)#P:GAP:(Shc#P):Grb2:Sos +  Ras:GTP  -> (ErbB1:ErbB3)#P:GAP:(Shc#P):Grb2:Sos:(Ras:GDP)  k19 kd19: (ErbB1:ErbB3)_P:GAP:(Shc_P):Grb2:Sos [plasma membrane] + Ras:GTP <=> (ErbB1:ErbB3)_P:GAP:(Shc_P):Grb2:Sos:(Ras:GDP) [plasma membrane]
   rate = k19 * c199 * c28 - kd19 * c208
288. v297 (ErbB1:ErbB4)#P:GAP:(Shc#P):Grb2:Sos +  Ras:GTP  -> (ErbB1:ErbB4)#P:GAP:(Shc#P):Grb2:Sos:(Ras:GDP)  k19 kd19: (ErbB1:ErbB4)_P:GAP:(Shc_P):Grb2:Sos [plasma membrane] + Ras:GTP <=> (ErbB1:ErbB4)_P:GAP:(Shc_P):Grb2:Sos:(Ras:GDP) [plasma membrane]
   rate = k19 * c200 * c28 - kd19 * c209
289. v298 (ErbB1:ErbB2)#P:GAP:(Shc#P):Grb2:Sos +  (Ras:GTP)_i  -> (ErbB1:ErbB2)#P:GAP:(Shc#P):Grb2:Sos:(Ras:GDP)  k19 kd19: (ErbB1:ErbB2)_P:GAP:(Shc_P):Grb2:Sos [endosomal membrane] + (Ras:GTP)_i <=> (ErbB1:ErbB2)_P:GAP:(Shc_P):Grb2:Sos:(Ras:GDP) [endosomal membrane]
   rate = k19 * c201 * c69 - kd19 * c210
290. v299 (ErbB1:ErbB3)#P:GAP:(Shc#P):Grb2:Sos +  (Ras:GTP)_i  -> (ErbB1:ErbB3)#P:GAP:(Shc#P):Grb2:Sos:(Ras:GDP)  k19 kd19: (ErbB1:ErbB3)_P:GAP:(Shc_P):Grb2:Sos [endosomal membrane] + (Ras:GTP)_i <=> (ErbB1:ErbB3)_P:GAP:(Shc_P):Grb2:Sos:(Ras:GDP) [endosomal membrane]
   rate = k19 * c202 * c69 - kd19 * c211
291. v300 (ErbB1:ErbB4)#P:GAP:(Shc#P):Grb2:Sos +  (Ras:GTP)_i  -> (ErbB1:ErbB4)#P:GAP:(Shc#P):Grb2:Sos:(Ras:GDP)  k19 kd19: (ErbB1:ErbB4)_P:GAP:(Shc_P):Grb2:Sos [endosomal membrane] + (Ras:GTP)_i <=> (ErbB1:ErbB4)_P:GAP:(Shc_P):Grb2:Sos:(Ras:GDP) [endosomal membrane]
   rate = k19 * c203 * c69 - kd19 * c212
292. v301 Ras:GTP +  (ErbB1:ErbB2)#P:GAP:Grb2:Sos  -> (ErbB1:ErbB2)#P:GAP:Grb2:Sos:(Ras:GDP)  k19 kd19: Ras:GTP + (ErbB1:ErbB2)_P:GAP:Grb2:Sos [plasma membrane] <=> (ErbB1:ErbB2)_P:GAP:Grb2:Sos:(Ras:GDP) [plasma membrane]
   rate = k19 * c28 * c234 - kd19 * c243
293. v302 Ras:GTP +  (ErbB1:ErbB3)#P:GAP:Grb2:Sos  -> (ErbB1:ErbB3)#P:GAP:Grb2:Sos:(Ras:GDP)  k19 kd19: Ras:GTP + (ErbB1:ErbB3)_P:GAP:Grb2:Sos [plasma membrane] <=> (ErbB1:ErbB3)_P:GAP:Grb2:Sos:(Ras:GDP) [plasma membrane]
   rate = k19 * c28 * c235 - kd19 * c244
294. v303 Ras:GTP +  (ErbB1:ErbB4)#P:GAP:Grb2:Sos  -> (ErbB1:ErbB4)#P:GAP:Grb2:Sos:(Ras:GDP)  k19 kd19: Ras:GTP + (ErbB1:ErbB4)_P:GAP:Grb2:Sos [plasma membrane] <=> (ErbB1:ErbB4)_P:GAP:Grb2:Sos:(Ras:GDP) [plasma membrane]
   rate = k19 * c28 * c236 - kd19 * c245
295. v304 (ErbB1:ErbB2)#P:GAP:Grb2:Sos +  (Ras:GTP)_i  -> (ErbB1:ErbB2)#P:GAP:Grb2:Sos:(Ras:GDP)  k19 kd19: (ErbB1:ErbB2)_P:GAP:Grb2:Sos [endosomal membrane] + (Ras:GTP)_i <=> (ErbB1:ErbB2)_P:GAP:Grb2:Sos:(Ras:GDP) [endosomal membrane]
   rate = k19 * c237 * c69 - kd19 * c246
296. v305 (ErbB1:ErbB3)#P:GAP:Grb2:Sos +  (Ras:GTP)_i  -> (ErbB1:ErbB3)#P:GAP:Grb2:Sos:(Ras:GDP)  k19 kd19: (ErbB1:ErbB3)_P:GAP:Grb2:Sos [endosomal membrane] + (Ras:GTP)_i <=> (ErbB1:ErbB3)_P:GAP:Grb2:Sos:(Ras:GDP) [endosomal membrane]
   rate = k19 * c238 * c69 - kd19 * c247
297. v306 (ErbB1:ErbB4)#P:GAP:Grb2:Sos +  (Ras:GTP)_i  -> (ErbB1:ErbB4)#P:GAP:Grb2:Sos:(Ras:GDP)  k19 kd19: (ErbB1:ErbB4)_P:GAP:Grb2:Sos [endosomal membrane] + (Ras:GTP)_i <=> (ErbB1:ErbB4)_P:GAP:Grb2:Sos:(Ras:GDP) [endosomal membrane]
   rate = k19 * c239 * c69 - kd19 * c248
298. v307 Ras:GTP +  (ErbB3:ErbB2)#P:GAP:(Shc#P):Grb2:Sos  -> (ErbB3:ErbB2)#P:GAP:(Shc#P):Grb2:Sos:(Ras:GDP)  k19 kd19: Ras:GTP + (ErbB3:ErbB2)_P:GAP:(Shc_P):Grb2:Sos [plasma membrane] <=> (ErbB3:ErbB2)_P:GAP:(Shc_P):Grb2:Sos:(Ras:GDP) [plasma membrane]
   rate = k19 * c28 * c363 - kd19 * c369
299. v308 (Ras:GTP)_i +  (ErbB3:ErbB2)#P:GAP:(Shc#P):Grb2:Sos  -> (ErbB3:ErbB2)#P:GAP:(Shc#P):Grb2:Sos:(Ras:GDP)  k19 kd19: (Ras:GTP)_i + (ErbB3:ErbB2)_P:GAP:(Shc_P):Grb2:Sos [endosomal membrane] <=> (ErbB3:ErbB2)_P:GAP:(Shc_P):Grb2:Sos:(Ras:GDP) [endosomal membrane]
   rate = k19 * c69 * c365 - kd19 * c371
300. v309 Ras:GTP +  (ErbB4:ErbB2)#P:GAP:(Shc#P):Grb2:Sos  -> (ErbB4:ErbB2)#P:GAP:(Shc#P):Grb2:Sos:(Ras:GDP)  k19 kd19: Ras:GTP + (ErbB4:ErbB2)_P:GAP:(Shc_P):Grb2:Sos [plasma membrane] <=> (ErbB4:ErbB2)_P:GAP:(Shc_P):Grb2:Sos:(Ras:GDP) [plasma membrane]
   rate = k19 * c28 * c366 - kd19 * c372
301. v310 (Ras:GTP)_i +  (ErbB4:ErbB2)#P:GAP:(Shc#P):Grb2:Sos  -> (ErbB4:ErbB2)#P:GAP:(Shc#P):Grb2:Sos:(Ras:GDP)  k19 kd19: (Ras:GTP)_i + (ErbB4:ErbB2)_P:GAP:(Shc_P):Grb2:Sos [endosomal membrane] <=> (ErbB4:ErbB2)_P:GAP:(Shc_P):Grb2:Sos:(Ras:GDP) [endosomal membrane]
   rate = k19 * c69 * c368 - kd19 * c374
302. v311 Ras_activated:GTP +  (ErbB4:ErbB2)#P:GAP:(Shc#P):Grb2:Sos  -> (ErbB4:ErbB2)#P:GAP:(Shc#P):Grb2:Sos:(Ras:GTP)  k20 kd20: Ras_activated:GTP + (ErbB4:ErbB2)_P:GAP:(Shc_P):Grb2:Sos [plasma membrane] <=> (ErbB4:ErbB2)_P:GAP:(Shc_P):Grb2:Sos:(Ras:GTP) [plasma membrane]
   rate = k20 * c43 * c366 - kd20 * c378
303. v312 (Ras_activated:GTP)_i +  (ErbB4:ErbB2)#P:GAP:(Shc#P):Grb2:Sos  -> (ErbB4:ErbB2)#P:GAP:(Shc#P):Grb2:Sos:(Ras:GTP)  k20 kd20: (Ras_activated:GTP)_i + (ErbB4:ErbB2)_P:GAP:(Shc_P):Grb2:Sos [endosomal membrane] <=> (ErbB4:ErbB2)_P:GAP:(Shc_P):Grb2:Sos:(Ras:GTP) [endosomal membrane]
   rate = k20 * c71 * c368 - kd20 * c380
304. v313 Ras_activated:GTP +  (ErbB3:ErbB2)#P:GAP:(Shc#P):Grb2:Sos  -> (ErbB3:ErbB2)#P:GAP:(Shc#P):Grb2:Sos:(Ras:GTP)  k20 kd20: Ras_activated:GTP + (ErbB3:ErbB2)_P:GAP:(Shc_P):Grb2:Sos [plasma membrane] <=> (ErbB3:ErbB2)_P:GAP:(Shc_P):Grb2:Sos:(Ras:GTP) [plasma membrane]
   rate = k20 * c43 * c363 - kd20 * c375
305. v314 (Ras_activated:GTP)_i +  (ErbB3:ErbB2)#P:GAP:(Shc#P):Grb2:Sos  -> (ErbB3:ErbB2)#P:GAP:(Shc#P):Grb2:Sos:(Ras:GTP)  k20 kd20: (Ras_activated:GTP)_i + (ErbB3:ErbB2)_P:GAP:(Shc_P):Grb2:Sos [endosomal membrane] <=> (ErbB3:ErbB2)_P:GAP:(Shc_P):Grb2:Sos:(Ras:GTP) [endosomal membrane]
   rate = k20 * c71 * c365 - kd20 * c377
306. v315 (ErbB1:ErbB2)#P:GAP:Grb2:Sos +  Ras_activated:GTP  -> (ErbB1:ErbB2)#P:GAP:Grb2:Sos:(Ras:GTP)  k20 kd20: (ErbB1:ErbB2)_P:GAP:Grb2:Sos [plasma membrane] + Ras_activated:GTP <=> (ErbB1:ErbB2)_P:GAP:Grb2:Sos:(Ras:GTP) [plasma membrane]
   rate = k20 * c234 * c43 - kd20 * c252
307. v316 (ErbB1:ErbB3)#P:GAP:Grb2:Sos +  Ras_activated:GTP  -> (ErbB1:ErbB3)#P:GAP:Grb2:Sos:(Ras:GTP)  k20 kd20: (ErbB1:ErbB3)_P:GAP:Grb2:Sos [plasma membrane] + Ras_activated:GTP <=> (ErbB1:ErbB3)_P:GAP:Grb2:Sos:(Ras:GTP) [plasma membrane]
   rate = k20 * c235 * c43 - kd20 * c253
308. v317 (ErbB1:ErbB4)#P:GAP:Grb2:Sos +  Ras_activated:GTP  -> (ErbB1:ErbB4)#P:GAP:Grb2:Sos:(Ras:GTP)  k20 kd20: (ErbB1:ErbB4)_P:GAP:Grb2:Sos [plasma membrane] + Ras_activated:GTP <=> (ErbB1:ErbB4)_P:GAP:Grb2:Sos:(Ras:GTP) [plasma membrane]
   rate = k20 * c236 * c43 - kd20 * c254
309. v318 (Ras_activated:GTP)_i +  (ErbB1:ErbB2)#P:GAP:Grb2:Sos  -> (ErbB1:ErbB2)#P:GAP:Grb2:Sos:(Ras:GTP)  k20 kd20: (Ras_activated:GTP)_i + (ErbB1:ErbB2)_P:GAP:Grb2:Sos [endosomal membrane] <=> (ErbB1:ErbB2)_P:GAP:Grb2:Sos:(Ras:GTP) [endosomal membrane]
   rate = k20 * c71 * c237 - kd20 * c255
310. v319 (Ras_activated:GTP)_i +  (ErbB1:ErbB3)#P:GAP:Grb2:Sos  -> (ErbB1:ErbB3)#P:GAP:Grb2:Sos:(Ras:GTP)  k20 kd20: (Ras_activated:GTP)_i + (ErbB1:ErbB3)_P:GAP:Grb2:Sos [endosomal membrane] <=> (ErbB1:ErbB3)_P:GAP:Grb2:Sos:(Ras:GTP) [endosomal membrane]
   rate = k20 * c71 * c238 - kd20 * c256
311. v320 (Ras_activated:GTP)_i +  (ErbB1:ErbB4)#P:GAP:Grb2:Sos  -> (ErbB1:ErbB4)#P:GAP:Grb2:Sos:(Ras:GTP)  k20 kd20: (Ras_activated:GTP)_i + (ErbB1:ErbB4)_P:GAP:Grb2:Sos [endosomal membrane] <=> (ErbB1:ErbB4)_P:GAP:Grb2:Sos:(Ras:GTP) [endosomal membrane]
   rate = k20 * c71 * c239 - kd20 * c257
312. v321 2(EGF:ErbB1)#P:GAP:Grb2:Sos +  Ras_activated:GTP  -> 2(EGF:ErbB1)#P:GAP:Grb2:Sos:(Ras:GTP)  k20 kd20: 2(EGF:ErbB1)_P:GAP:Grb2:Sos [plasma membrane] + Ras_activated:GTP <=> 2(EGF:ErbB1)_P:GAP:Grb2:Sos:(Ras:GTP) [plasma membrane]
   rate = k20 * c25 * c43 - kd20 * c29
313. v322 2(EGF:ErbB1)#P:GAP:(Shc#P):Grb2:Sos +  Ras_activated:GTP  -> 2(EGF:ErbB1)#P:GAP:(Shc#P):Grb2:Sos:(Ras:GTP)  k20 kd20: 2(EGF:ErbB1)_P:GAP:(Shc_P):Grb2:Sos [plasma membrane] + Ras_activated:GTP <=> 2(EGF:ErbB1)_P:GAP:(Shc_P):Grb2:Sos:(Ras:GTP) [plasma membrane]
   rate = k20 * c35 * c43 - kd20 * c37
314. v323 (Ras_activated:GTP)_i +  2(EGF:ErbB1)#P:GAP:Grb2:Sos  -> 2(EGF:ErbB1)#P:GAP:Grb2:Sos:(Ras:GTP)  k20 kd20: (Ras_activated:GTP)_i + 2(EGF:ErbB1)_P:GAP:Grb2:Sos [endosomal membrane] <=> 2(EGF:ErbB1)_P:GAP:Grb2:Sos:(Ras:GTP) [endosomal membrane]
   rate = k20 * c71 * c19 - kd20 * c21
315. v324 (Ras_activated:GTP)_i +  2(EGF:ErbB1)#P:GAP:(Shc#P):Grb2:Sos  -> 2(EGF:ErbB1)#P:GAP:(Shc#P):Grb2:Sos:(Ras:GTP)  k20 kd20: (Ras_activated:GTP)_i + 2(EGF:ErbB1)_P:GAP:(Shc_P):Grb2:Sos [endosomal membrane] <=> 2(EGF:ErbB1)_P:GAP:(Shc_P):Grb2:Sos:(Ras:GTP) [endosomal membrane]
   rate = k20 * c71 * c66 - kd20 * c68
316. v325 Ras_activated:GTP +  (ErbB1:ErbB2)#P:GAP:(Shc#P):Grb2:Sos  -> (ErbB1:ErbB2)#P:GAP:(Shc#P):Grb2:Sos:(Ras:GTP)  k20 kd20: Ras_activated:GTP + (ErbB1:ErbB2)_P:GAP:(Shc_P):Grb2:Sos [plasma membrane] <=> (ErbB1:ErbB2)_P:GAP:(Shc_P):Grb2:Sos:(Ras:GTP) [plasma membrane]
   rate = k20 * c43 * c198 - kd20 * c216
317. v326 Ras_activated:GTP +  (ErbB1:ErbB3)#P:GAP:(Shc#P):Grb2:Sos  -> (ErbB1:ErbB3)#P:GAP:(Shc#P):Grb2:Sos:(Ras:GTP)  k20 kd20: Ras_activated:GTP + (ErbB1:ErbB3)_P:GAP:(Shc_P):Grb2:Sos [plasma membrane] <=> (ErbB1:ErbB3)_P:GAP:(Shc_P):Grb2:Sos:(Ras:GTP) [plasma membrane]
   rate = k20 * c43 * c199 - kd20 * c217
318. v327 Ras_activated:GTP +  (ErbB1:ErbB4)#P:GAP:(Shc#P):Grb2:Sos  -> (ErbB1:ErbB4)#P:GAP:(Shc#P):Grb2:Sos:(Ras:GTP)  k20 kd20: Ras_activated:GTP + (ErbB1:ErbB4)_P:GAP:(Shc_P):Grb2:Sos [plasma membrane] <=> (ErbB1:ErbB4)_P:GAP:(Shc_P):Grb2:Sos:(Ras:GTP) [plasma membrane]
   rate = k20 * c43 * c200 - kd20 * c218
319. v328 (Ras_activated:GTP)_i +  (ErbB1:ErbB2)#P:GAP:(Shc#P):Grb2:Sos  -> (ErbB1:ErbB2)#P:GAP:(Shc#P):Grb2:Sos:(Ras:GTP)  k20 kd20: (Ras_activated:GTP)_i + (ErbB1:ErbB2)_P:GAP:(Shc_P):Grb2:Sos [endosomal membrane] <=> (ErbB1:ErbB2)_P:GAP:(Shc_P):Grb2:Sos:(Ras:GTP) [endosomal membrane]
   rate = k20 * c71 * c201 - kd20 * c219
320. v329 (Ras_activated:GTP)_i +  (ErbB1:ErbB3)#P:GAP:(Shc#P):Grb2:Sos  -> (ErbB1:ErbB3)#P:GAP:(Shc#P):Grb2:Sos:(Ras:GTP)  k20 kd20: (Ras_activated:GTP)_i + (ErbB1:ErbB3)_P:GAP:(Shc_P):Grb2:Sos [endosomal membrane] <=> (ErbB1:ErbB3)_P:GAP:(Shc_P):Grb2:Sos:(Ras:GTP) [endosomal membrane]
   rate = k20 * c71 * c202 - kd20 * c220

This is Chen2009 - ErbB Signaling (BioModels BIOMD0000000255).

Organism: Homo sapiens
Publication: PMID 19156131
Annotated as: GO:0007265, GO:0000165, Reactome REACT_9417.3, GO:0007173

This is A431 IERMv1.0 model described in the article
Input-output behavior of ErbB signaling pathways as revealed by a mass action model trained against dynamic data.
William W Chen, Birgit Schoeberl, Paul J Jasper, Mario Niepel, Ulrik B Nielsen, Douglas A Lauffenburger and Peter K Sorger. Molecular Systems Biology 2009; 5:239. PMID: 19156131 , DOI: 10.1038/msb.2008.74
Abstract:
The ErbB signaling pathways, which regulate diverse physiological responses such as cell survival, proliferation and motility, have been subjected to extensive molecular analysis. Nonetheless, it remains poorly understood how different ligands induce different responses and how this is affected by oncogenic mutations. To quantify signal flow through ErbB-activated pathways we have constructed, trained and analyzed a mass action model of immediate-early signaling involving ErbB1-4 receptors (EGFR, HER2/Neu2, ErbB3 and ErbB4), and the MAPK and PI3K/Akt cascades. We find that parameter sensitivity is strongly dependent on the feature (e.g. ERK or Akt activation) or condition (e.g. EGF or heregulin stimulation) under examination and that this context dependence is informative with respect to mechanisms of signal propagation. Modeling predicts log-linear amplification so that significant ERK and Akt activation is observed at ligand concentrations far below the K(d) for receptor binding. However, MAPK and Akt modules isolated from the ErbB model continue to exhibit switch-like responses. Thus, key system-wide features of ErbB signaling arise from nonlinear interaction among signaling elements, the properties of which appear quite different in context and in isolation.
The sbml model is available as supplemental material to the article and at http://www.cdpcenter.org/resources/models/chen-et-al-2008/ . It was slightly changed to make it valid SBML and to incorporate the step functions, described in the readme file and needed for inhibitor preincubation. the equilibration processes end at 1800 sec, so to reproduce the dynamics shown in the publication and supplemental material, only the time points after 1800 need to be considered. The parameter set is the hand fitted one used for Sfigure 3 in the supplemental materials. All species are in molecules, apart from HRG, EGF and Inh, which are in M.
The results shown in SFigure 3 can be calculated dividing the parameters ERK_PP , AKT_PP and ERB_B1_P_tot by ERK_t , AKT_t and EGFR_t , respectively. Somehow we did not find the right scaleing factor for the phosphorylated ErbB1 receptor. Therefore the model does only qualitatively reproduces the timecourses shown in the first row of Sfigure 3. (part 5 of 9)